A glycan

## Properties
* Mass: 2735.5
* Composition: (Gal)3 (GlcNAc)5 (LFuc)1 (Man)3 (Neu5Ac)2

This glycan is (Gal)3 (GlcNAc)5 (LFuc)1 (Man)3 (Neu5Ac)2.
KEGG glycan G06784

## Cross-references
* CCSD
* GlyTouCan: G44361OH
* JCGGDB: JCGG-STR012709
